Class: enzyme

Ligands:
1. SGC707 (allosteric modulator, negative, selective; pKd 7.3; human; PMID 25728001)
2. MS023 (inhibitor, inhibition, family selective; pKi 7.3; human)
3. compound 1 [PMID: 22795084] (inhibitor, inhibition; pIC50 5.6; human; PMID 22795084)

Target: protein arginine methyltransferase 3
Family: Protein arginine N-methyltransferases
Genes: human PRMT3; mouse Prmt3; rat Prmt3